Tetradecanoylphorbol Acetate (part 1 of 18)
Oryctolagus cuniculus, Comparative Toxicogenomics Database, MeSH D013755

Tetradecanoylphorbol Acetate results in increased expression of mRNA:
- PTGS2 (PMID 9375567)

Interactions in context:
- [Tetradecanoylphorbol Acetate co-treated with Ionomycin] results in decreased expression of A1BG mRNA (PMID 25613284)
- [Tetradecanoylphorbol Acetate co-treated with Ionomycin] results in increased expression of A4GALT mRNA (PMID 25613284)
- [Tetradecanoylphorbol Acetate co-treated with Ionomycin] results in increased expression of AAAS mRNA (PMID 25613284)
- [Tetradecanoylphorbol Acetate co-treated with Ionomycin] results in increased expression of AADAT mRNA (PMID 25613284)
- [Tetradecanoylphorbol Acetate co-treated with Ionomycin] results in decreased expression of AAMP mRNA (PMID 25613284)
- [Tetradecanoylphorbol Acetate co-treated with Ionomycin] results in increased expression of AARS1 mRNA (PMID 25613284)
- [Tetradecanoylphorbol Acetate co-treated with Ionomycin] results in decreased expression of AASDH mRNA (PMID 25613284)
- [Tetradecanoylphorbol Acetate co-treated with Ionomycin] results in increased expression of AASDHPPT mRNA (PMID 25613284)
- [Tetradecanoylphorbol Acetate co-treated with Ionomycin] results in increased expression of AATF mRNA (PMID 25613284)
- [Tetradecanoylphorbol Acetate co-treated with Ionomycin] results in decreased expression of ABCA1 mRNA (PMID 25613284)
- [Tetradecanoylphorbol Acetate co-treated with Ionomycin] results in decreased expression of ABCA3 mRNA (PMID 25613284)
- [Tetradecanoylphorbol Acetate co-treated with Ionomycin] results in decreased expression of ABCA5 mRNA (PMID 25613284)
- [Tetradecanoylphorbol Acetate co-treated with Ionomycin] affects the expression of ABCB1 mRNA (PMID 25613284)
- [Tetradecanoylphorbol Acetate co-treated with Ionomycin] results in decreased expression of ABCB4 mRNA (PMID 25613284)
- [Tetradecanoylphorbol Acetate co-treated with Ionomycin] results in increased expression of ABCB6 mRNA (PMID 25613284)
- [Tetradecanoylphorbol Acetate co-treated with Ionomycin] results in increased expression of ABCB7 mRNA (PMID 25613284)
- [Tetradecanoylphorbol Acetate co-treated with Ionomycin] results in decreased expression of ABCC1 mRNA (PMID 25613284)
- [Tetradecanoylphorbol Acetate co-treated with Ionomycin] results in decreased expression of ABCC3 mRNA (PMID 25613284)
- [Tetradecanoylphorbol Acetate co-treated with Ionomycin] results in decreased expression of ABCC4 mRNA (PMID 25613284)
- [Tetradecanoylphorbol Acetate co-treated with Ionomycin] results in decreased expression of ABCC5 mRNA (PMID 25613284)
- [Tetradecanoylphorbol Acetate co-treated with Ionomycin] results in decreased expression of ABCC8 mRNA (PMID 25613284)
- [Tetradecanoylphorbol Acetate co-treated with Ionomycin] results in increased expression of ABCD3 mRNA (PMID 25613284)
- [Tetradecanoylphorbol Acetate co-treated with Ionomycin] results in increased expression of ABCE1 mRNA (PMID 25613284)
- [Tetradecanoylphorbol Acetate co-treated with Ionomycin] results in increased expression of ABCF2 mRNA (PMID 25613284)
- [Tetradecanoylphorbol Acetate co-treated with Ionomycin] results in decreased expression of ABCG1 mRNA (PMID 25613284)
- [Tetradecanoylphorbol Acetate co-treated with Ionomycin] results in decreased expression of ABCG4 mRNA (PMID 25613284)
- [Tetradecanoylphorbol Acetate co-treated with Ionomycin] results in increased expression of ABHD10 mRNA (PMID 25613284)
- [Tetradecanoylphorbol Acetate co-treated with Ionomycin] results in increased expression of ABHD11 mRNA (PMID 25613284)
- [Tetradecanoylphorbol Acetate co-treated with Ionomycin] results in decreased expression of ABHD12 mRNA (PMID 25613284)
- [Tetradecanoylphorbol Acetate co-treated with Ionomycin] results in increased expression of ABHD17B mRNA (PMID 25613284)
- [Tetradecanoylphorbol Acetate co-treated with Ionomycin] results in decreased expression of ABHD4 mRNA (PMID 25613284)
- [Tetradecanoylphorbol Acetate co-treated with Ionomycin] results in decreased expression of ABHD5 mRNA (PMID 25613284)
- [Tetradecanoylphorbol Acetate co-treated with Ionomycin] results in decreased expression of ABI3 mRNA (PMID 25613284)
- [Tetradecanoylphorbol Acetate co-treated with Ionomycin] results in increased expression of ABITRAM mRNA (PMID 25613284)
- [Tetradecanoylphorbol Acetate co-treated with Ionomycin] results in decreased expression of ABLIM1 mRNA (PMID 25613284)
- [Tetradecanoylphorbol Acetate co-treated with Ionomycin] results in decreased expression of ABR mRNA (PMID 25613284)
- [Tetradecanoylphorbol Acetate co-treated with Ionomycin] results in increased expression of ABRAXAS1 mRNA (PMID 25613284)
- [Tetradecanoylphorbol Acetate co-treated with Ionomycin] results in increased expression of ABT1 mRNA (PMID 25613284)
- [Tetradecanoylphorbol Acetate co-treated with Ionomycin] results in increased expression of ABTB2 mRNA (PMID 25613284)
- [Tetradecanoylphorbol Acetate co-treated with Ionomycin] results in decreased expression of ABTB3 mRNA (PMID 25613284)
- [Tetradecanoylphorbol Acetate co-treated with Ionomycin] results in decreased expression of ACAA1 mRNA (PMID 25613284)
- [Tetradecanoylphorbol Acetate co-treated with Ionomycin] results in increased expression of ACAD10 mRNA (PMID 25613284)
- [Tetradecanoylphorbol Acetate co-treated with Ionomycin] results in increased expression of ACAD9 mRNA (PMID 25613284)
- [Tetradecanoylphorbol Acetate co-treated with Ionomycin] results in increased expression of ACADL mRNA (PMID 25613284)
- [Tetradecanoylphorbol Acetate co-treated with Ionomycin] results in increased expression of ACADS mRNA (PMID 25613284)
- [Tetradecanoylphorbol Acetate co-treated with Ionomycin] results in increased expression of ACADSB mRNA (PMID 25613284)
- [Tetradecanoylphorbol Acetate co-treated with Ionomycin] results in decreased expression of ACADVL mRNA (PMID 25613284)
- [Tetradecanoylphorbol Acetate co-treated with Ionomycin] results in decreased expression of ACAP1 mRNA (PMID 25613284)
- [Tetradecanoylphorbol Acetate co-treated with Ionomycin] results in decreased expression of ACAP2 mRNA (PMID 25613284)
- [Tetradecanoylphorbol Acetate co-treated with Ionomycin] results in decreased expression of ACAT1 mRNA (PMID 25613284)
- [Tetradecanoylphorbol Acetate co-treated with Ionomycin] results in increased expression of ACAT2 mRNA (PMID 25613284)
- [Tetradecanoylphorbol Acetate co-treated with Ionomycin] results in decreased expression of ACBD5 mRNA (PMID 25613284)
- [Tetradecanoylphorbol Acetate co-treated with Ionomycin] results in increased expression of ACBD6 mRNA (PMID 25613284)
- [Tetradecanoylphorbol Acetate co-treated with Ionomycin] results in decreased expression of ACE mRNA (PMID 25613284)
- [Tetradecanoylphorbol Acetate co-treated with Ionomycin] results in decreased expression of ACER3 mRNA (PMID 25613284)
- [Tetradecanoylphorbol Acetate co-treated with Ionomycin] results in increased expression of ACKR3 mRNA (PMID 25613284)
- [Tetradecanoylphorbol Acetate co-treated with Ionomycin] affects the expression of ACLY mRNA (PMID 25613284)
- [Tetradecanoylphorbol Acetate co-treated with Ionomycin] results in increased expression of ACOT13 mRNA (PMID 25613284)
- [Tetradecanoylphorbol Acetate co-treated with Ionomycin] results in increased expression of ACOT7 mRNA (PMID 25613284)
- [Tetradecanoylphorbol Acetate co-treated with Ionomycin] results in increased expression of ACOX1 mRNA (PMID 25613284)
- [Tetradecanoylphorbol Acetate co-treated with Ionomycin] results in decreased expression of ACP2 mRNA (PMID 25613284)
- [Tetradecanoylphorbol Acetate co-treated with Ionomycin] results in increased expression of ACP3 mRNA (PMID 25613284)
- [Tetradecanoylphorbol Acetate co-treated with Ionomycin] results in decreased expression of ACP5 mRNA (PMID 25613284)
- [Tetradecanoylphorbol Acetate co-treated with Ionomycin] results in increased expression of ACP6 mRNA (PMID 25613284)
- [Tetradecanoylphorbol Acetate co-treated with Ionomycin] results in increased expression of ACSBG2 mRNA (PMID 25613284)
- [Tetradecanoylphorbol Acetate co-treated with Ionomycin] results in increased expression of ACSL4 mRNA (PMID 25613284)
- [Tetradecanoylphorbol Acetate co-treated with Ionomycin] results in increased expression of ACSL5 mRNA (PMID 25613284)
- [Tetradecanoylphorbol Acetate co-treated with Ionomycin] results in decreased expression of ACSM1 mRNA (PMID 25613284)
- [Tetradecanoylphorbol Acetate co-treated with Ionomycin] results in decreased expression of ACTA2 mRNA (PMID 25613284)
- [Tetradecanoylphorbol Acetate co-treated with Ionomycin] results in decreased expression of ACTG1 mRNA (PMID 25613284)
- [Tetradecanoylphorbol Acetate co-treated with Ionomycin] results in increased expression of ACTL6A mRNA (PMID 25613284)
- [Tetradecanoylphorbol Acetate co-treated with Ionomycin] affects the expression of ACTN1 mRNA (PMID 25613284)
- [Tetradecanoylphorbol Acetate co-treated with Ionomycin] results in increased expression of ACTR10 mRNA (PMID 25613284)
- [Tetradecanoylphorbol Acetate co-treated with Ionomycin] affects the expression of ACTR1A mRNA (PMID 25613284)
- [Tetradecanoylphorbol Acetate co-treated with Ionomycin] results in decreased expression of ACTR3 mRNA (PMID 25613284)
- [Tetradecanoylphorbol Acetate co-treated with Ionomycin] results in increased expression of ACTR3B mRNA (PMID 25613284)
- [Tetradecanoylphorbol Acetate co-treated with Ionomycin] results in increased expression of ACTR6 mRNA (PMID 25613284)
- [Tetradecanoylphorbol Acetate co-treated with Ionomycin] results in decreased expression of ACVR1 mRNA (PMID 25613284)
- [Tetradecanoylphorbol Acetate co-treated with Ionomycin] results in increased expression of ACYP1 mRNA (PMID 25613284)
- [Tetradecanoylphorbol Acetate co-treated with Ionomycin] results in decreased expression of ACYP2 mRNA (PMID 25613284)
- [Tetradecanoylphorbol Acetate co-treated with Ionomycin] results in decreased expression of ADAM10 mRNA (PMID 25613284)
- [Tetradecanoylphorbol Acetate co-treated with Ionomycin] results in increased expression of ADAM11 mRNA (PMID 25613284)
- [Tetradecanoylphorbol Acetate co-treated with Ionomycin] results in decreased expression of ADAM12 mRNA (PMID 25613284)
- [Tetradecanoylphorbol Acetate co-treated with Ionomycin] results in decreased expression of ADAM15 mRNA (PMID 25613284)
- [Tetradecanoylphorbol Acetate co-treated with Ionomycin] results in decreased expression of ADAM17 mRNA (PMID 25613284)
- [Tetradecanoylphorbol Acetate co-treated with Ionomycin] results in decreased expression of ADAM19 mRNA (PMID 25613284)
- [Tetradecanoylphorbol Acetate co-treated with Ionomycin] results in decreased expression of ADAM8 mRNA (PMID 25613284)
- [Tetradecanoylphorbol Acetate co-treated with Ionomycin] results in decreased expression of ADAM9 mRNA (PMID 25613284)
- [Tetradecanoylphorbol Acetate co-treated with Ionomycin] results in increased expression of ADAMTS1 mRNA (PMID 25613284)
- [Tetradecanoylphorbol Acetate co-treated with Ionomycin] results in decreased expression of ADAMTS17 mRNA (PMID 25613284)
- [Tetradecanoylphorbol Acetate co-treated with Ionomycin] results in decreased expression of ADAMTS2 mRNA (PMID 25613284)
- [Tetradecanoylphorbol Acetate co-treated with Ionomycin] results in decreased expression of ADAR mRNA (PMID 25613284)
- [Tetradecanoylphorbol Acetate co-treated with Ionomycin] results in decreased expression of ADARB1 mRNA (PMID 25613284)
- [Tetradecanoylphorbol Acetate co-treated with Ionomycin] results in increased expression of ADARB2 mRNA (PMID 25613284)
- [Tetradecanoylphorbol Acetate co-treated with Ionomycin] results in increased expression of ADAT2 mRNA (PMID 25613284)
- [Tetradecanoylphorbol Acetate co-treated with Ionomycin] results in decreased expression of ADCY4 mRNA (PMID 25613284)
- [Tetradecanoylphorbol Acetate co-treated with Ionomycin] results in decreased expression of ADD1 mRNA (PMID 25613284)
- [Tetradecanoylphorbol Acetate co-treated with Ionomycin] results in decreased expression of ADD3 mRNA (PMID 25613284)
- [Tetradecanoylphorbol Acetate co-treated with Ionomycin] results in decreased expression of ADGRE2 mRNA (PMID 25613284)
- [Tetradecanoylphorbol Acetate co-treated with Ionomycin] results in decreased expression of ADGRF3 mRNA (PMID 25613284)
- [Tetradecanoylphorbol Acetate co-treated with Ionomycin] results in decreased expression of ADH5 mRNA (PMID 25613284)
- [Tetradecanoylphorbol Acetate co-treated with Ionomycin] results in decreased expression of ADI1 mRNA (PMID 25613284)
- [Tetradecanoylphorbol Acetate co-treated with Ionomycin] results in increased expression of ADNP2 mRNA (PMID 25613284)
- [Tetradecanoylphorbol Acetate co-treated with Ionomycin] results in increased expression of ADO mRNA (PMID 25613284)
- [Tetradecanoylphorbol Acetate co-treated with Ionomycin] results in increased expression of ADORA2A mRNA (PMID 25613284)
- [Tetradecanoylphorbol Acetate co-treated with Ionomycin] results in increased expression of ADORA2B mRNA (PMID 25613284)
- [Tetradecanoylphorbol Acetate co-treated with Ionomycin] results in decreased expression of ADORA3 mRNA (PMID 25613284)
- [Tetradecanoylphorbol Acetate co-treated with Ionomycin] results in increased expression of ADPGK mRNA (PMID 25613284)
- [Tetradecanoylphorbol Acetate co-treated with Ionomycin] results in decreased expression of ADRB2 mRNA (PMID 25613284)
- [Tetradecanoylphorbol Acetate co-treated with Ionomycin] results in increased expression of ADRB3 mRNA (PMID 25613284)
- [Tetradecanoylphorbol Acetate co-treated with Ionomycin] results in increased expression of ADSL mRNA (PMID 25613284)
- [Tetradecanoylphorbol Acetate co-treated with Ionomycin] results in decreased expression of ADSS2 mRNA (PMID 25613284)
- [Tetradecanoylphorbol Acetate co-treated with Ionomycin] results in increased expression of AEBP2 mRNA (PMID 25613284)
- [Tetradecanoylphorbol Acetate co-treated with Ionomycin] results in increased expression of AFF1 mRNA (PMID 25613284)
- [Tetradecanoylphorbol Acetate co-treated with Ionomycin] results in decreased expression of AFG2B mRNA (PMID 25613284)
- [Tetradecanoylphorbol Acetate co-treated with Ionomycin] results in decreased expression of AFTPH mRNA (PMID 25613284)
- [Tetradecanoylphorbol Acetate co-treated with Ionomycin] results in decreased expression of AGA mRNA (PMID 25613284)
- [Tetradecanoylphorbol Acetate co-treated with Ionomycin] results in decreased expression of AGAP2 mRNA (PMID 25613284)
- [Tetradecanoylphorbol Acetate co-treated with Ionomycin] affects the expression of AGAP3 mRNA (PMID 25613284)
- [Tetradecanoylphorbol Acetate co-treated with Ionomycin] results in decreased expression of AGER mRNA (PMID 25613284)
- [Tetradecanoylphorbol Acetate co-treated with Ionomycin] results in increased expression of AGFG1 mRNA (PMID 25613284)
- [Tetradecanoylphorbol Acetate co-treated with Ionomycin] results in decreased expression of AGL mRNA (PMID 25613284)
- [Tetradecanoylphorbol Acetate co-treated with Ionomycin] results in increased expression of AGO2 mRNA (PMID 25613284)
- [Tetradecanoylphorbol Acetate co-treated with Ionomycin] results in increased expression of AGO3 mRNA (PMID 25613284)
- [Tetradecanoylphorbol Acetate co-treated with Ionomycin] results in decreased expression of AGO4 mRNA (PMID 25613284)
- [Tetradecanoylphorbol Acetate co-treated with Ionomycin] results in increased expression of AGPAT4 mRNA (PMID 25613284)
- [Tetradecanoylphorbol Acetate co-treated with Ionomycin] results in increased expression of AGPAT5 mRNA (PMID 25613284)
- [Tetradecanoylphorbol Acetate co-treated with Ionomycin] affects the expression of AGRP mRNA (PMID 25613284)
- [Tetradecanoylphorbol Acetate co-treated with Ionomycin] results in increased expression of AGTR1 mRNA (PMID 25613284)
- [Tetradecanoylphorbol Acetate co-treated with Ionomycin] results in increased expression of AHCTF1 mRNA (PMID 25613284)
- [Tetradecanoylphorbol Acetate co-treated with Ionomycin] results in increased expression of AHCY mRNA (PMID 25613284)
- [Tetradecanoylphorbol Acetate co-treated with Ionomycin] results in increased expression of AHCYL1 mRNA (PMID 25613284)
- [Tetradecanoylphorbol Acetate co-treated with Ionomycin] results in increased expression of AHR mRNA (PMID 25613284)
- [Tetradecanoylphorbol Acetate co-treated with Ionomycin] results in increased expression of AHSA2P mRNA (PMID 25613284)
- [Tetradecanoylphorbol Acetate co-treated with Ionomycin] results in decreased expression of AICDA mRNA (PMID 25613284)
- [Tetradecanoylphorbol Acetate co-treated with Ionomycin] results in decreased expression of AIF1 mRNA (PMID 25613284)
- [Tetradecanoylphorbol Acetate co-treated with Ionomycin] results in increased expression of AIFM1 mRNA (PMID 25613284)
- [Tetradecanoylphorbol Acetate co-treated with Ionomycin] results in increased expression of AIMP1 mRNA (PMID 25613284)
- [Tetradecanoylphorbol Acetate co-treated with Ionomycin] results in increased expression of AIMP2 mRNA (PMID 25613284)
- [Tetradecanoylphorbol Acetate co-treated with Ionomycin] results in decreased expression of AK1 mRNA (PMID 25613284)
- [Tetradecanoylphorbol Acetate co-treated with Ionomycin] results in decreased expression of AK3 mRNA (PMID 25613284)
- [Tetradecanoylphorbol Acetate co-treated with Ionomycin] results in decreased expression of AKAP13 mRNA (PMID 25613284)
- [Tetradecanoylphorbol Acetate co-treated with Ionomycin] results in increased expression of AKR1B1 mRNA (PMID 25613284)
- [Tetradecanoylphorbol Acetate co-treated with Ionomycin] results in decreased expression of AKR1B10 mRNA (PMID 25613284)
- [Tetradecanoylphorbol Acetate co-treated with Ionomycin] results in decreased expression of AKT3 mRNA (PMID 25613284)
- [Tetradecanoylphorbol Acetate co-treated with Ionomycin] results in decreased expression of AKTIP mRNA (PMID 25613284)
- [Tetradecanoylphorbol Acetate co-treated with Ionomycin] results in increased expression of ALAD mRNA (PMID 25613284)
- [Tetradecanoylphorbol Acetate co-treated with Ionomycin] results in increased expression of ALAS1 mRNA (PMID 25613284)
- [Tetradecanoylphorbol Acetate co-treated with Ionomycin] affects the expression of ALCAM mRNA (PMID 25613284)
- [Tetradecanoylphorbol Acetate co-treated with Ionomycin] results in decreased expression of ALDH1A1 mRNA (PMID 25613284)
- [Tetradecanoylphorbol Acetate co-treated with Ionomycin] results in increased expression of ALDH1A2 mRNA (PMID 25613284)
- [Tetradecanoylphorbol Acetate co-treated with Ionomycin] results in decreased expression of ALDH2 mRNA (PMID 25613284)
- [Tetradecanoylphorbol Acetate co-treated with Ionomycin] results in decreased expression of ALDH3A2 mRNA (PMID 25613284)
- [Tetradecanoylphorbol Acetate co-treated with Ionomycin] results in decreased expression of ALDH5A1 mRNA (PMID 25613284)
- [Tetradecanoylphorbol Acetate co-treated with Ionomycin] results in decreased expression of ALDH6A1 mRNA (PMID 25613284)
- [Tetradecanoylphorbol Acetate co-treated with Ionomycin] results in decreased expression of ALDH9A1 mRNA (PMID 25613284)
- [Tetradecanoylphorbol Acetate co-treated with Ionomycin] results in increased expression of ALG10 mRNA (PMID 25613284)
- [Tetradecanoylphorbol Acetate co-treated with Ionomycin] results in increased expression of ALG11 mRNA (PMID 25613284)
- [Tetradecanoylphorbol Acetate co-treated with Ionomycin] results in decreased expression of ALG5 mRNA (PMID 25613284)
- [Tetradecanoylphorbol Acetate co-treated with Ionomycin] results in decreased expression of ALG8 mRNA (PMID 25613284)
- [Tetradecanoylphorbol Acetate co-treated with Ionomycin] results in increased expression of ALKBH8 mRNA (PMID 25613284)
- [Tetradecanoylphorbol Acetate co-treated with Ionomycin] results in decreased expression of ALOX5 mRNA (PMID 25613284)
- [Tetradecanoylphorbol Acetate co-treated with Ionomycin] results in decreased expression of ALOX5AP mRNA (PMID 25613284)
- [Tetradecanoylphorbol Acetate co-treated with Ionomycin] results in decreased expression of AMACR mRNA (PMID 25613284)
- [Tetradecanoylphorbol Acetate co-treated with Ionomycin] results in decreased expression of AMBRA1 mRNA (PMID 25613284)
- [Tetradecanoylphorbol Acetate co-treated with Ionomycin] results in increased expression of AMIGO3 mRNA (PMID 25613284)
- [Tetradecanoylphorbol Acetate co-treated with Ionomycin] results in increased expression of AMMECR1L mRNA (PMID 25613284)
- [Tetradecanoylphorbol Acetate co-treated with Ionomycin] results in decreased expression of AMN1 mRNA (PMID 25613284)
- [Tetradecanoylphorbol Acetate co-treated with Ionomycin] results in increased expression of AMZ2 mRNA (PMID 25613284)
- [Tetradecanoylphorbol Acetate co-treated with Ionomycin] results in increased expression of ANAPC1 mRNA (PMID 25613284)
- [Tetradecanoylphorbol Acetate co-treated with Ionomycin] results in increased expression of ANAPC10 mRNA (PMID 25613284)
- [Tetradecanoylphorbol Acetate co-treated with Ionomycin] results in decreased expression of ANAPC13 mRNA (PMID 25613284)
- [Tetradecanoylphorbol Acetate co-treated with Ionomycin] results in decreased expression of ANAPC16 mRNA (PMID 25613284)
- [Tetradecanoylphorbol Acetate co-treated with Ionomycin] results in decreased expression of ANGEL2 mRNA (PMID 25613284)
- [Tetradecanoylphorbol Acetate co-treated with Ionomycin] results in decreased expression of ANGPT1 mRNA (PMID 25613284)
- [Tetradecanoylphorbol Acetate co-treated with Ionomycin] results in decreased expression of ANGPT4 mRNA (PMID 25613284)
- [Tetradecanoylphorbol Acetate co-treated with Ionomycin] results in decreased expression of ANGPTL1 mRNA (PMID 25613284)
- [Tetradecanoylphorbol Acetate co-treated with Ionomycin] results in decreased expression of ANGPTL4 mRNA (PMID 25613284)
- [Tetradecanoylphorbol Acetate co-treated with Ionomycin] results in decreased expression of ANKFY1 mRNA (PMID 25613284)
- [Tetradecanoylphorbol Acetate co-treated with Ionomycin] results in increased expression of ANKH mRNA (PMID 25613284)
- [Tetradecanoylphorbol Acetate co-treated with Ionomycin] results in decreased expression of ANKMY2 mRNA (PMID 25613284)
- [Tetradecanoylphorbol Acetate co-treated with Ionomycin] results in decreased expression of ANKRD11 mRNA (PMID 25613284)
- [Tetradecanoylphorbol Acetate co-treated with Ionomycin] affects the expression of ANKRD12 mRNA (PMID 25613284)
- [Tetradecanoylphorbol Acetate co-treated with Ionomycin] results in decreased expression of ANKRD13A mRNA (PMID 25613284)
- [Tetradecanoylphorbol Acetate co-treated with Ionomycin] results in increased expression of ANKRD13B mRNA (PMID 25613284)
- [Tetradecanoylphorbol Acetate co-treated with Ionomycin] results in decreased expression of ANKRD26 mRNA (PMID 25613284)
- [Tetradecanoylphorbol Acetate co-treated with Ionomycin] results in decreased expression of ANKRD27 mRNA (PMID 25613284)
- [Tetradecanoylphorbol Acetate co-treated with Ionomycin] results in increased expression of ANKRD28 mRNA (PMID 25613284)
- [Tetradecanoylphorbol Acetate co-treated with Ionomycin] results in decreased expression of ANKRD33B mRNA (PMID 25613284)
- [Tetradecanoylphorbol Acetate co-treated with Ionomycin] results in increased expression of ANKRD40 mRNA (PMID 25613284)
- [Tetradecanoylphorbol Acetate co-treated with Ionomycin] results in decreased expression of ANKRD44 mRNA (PMID 25613284)
- [Tetradecanoylphorbol Acetate co-treated with Ionomycin] results in decreased expression of ANKRD50 mRNA (PMID 25613284)
- [Tetradecanoylphorbol Acetate co-treated with Ionomycin] results in decreased expression of ANKRD54 mRNA (PMID 25613284)
- [Tetradecanoylphorbol Acetate co-treated with Ionomycin] results in increased expression of ANKS3 mRNA (PMID 25613284)
- [Tetradecanoylphorbol Acetate co-treated with Ionomycin] results in increased expression of ANLN mRNA (PMID 25613284)
- [Tetradecanoylphorbol Acetate co-treated with Ionomycin] results in decreased expression of ANO10 mRNA (PMID 25613284)
- [Tetradecanoylphorbol Acetate co-treated with Ionomycin] results in increased expression of ANO3 mRNA (PMID 25613284)
- [Tetradecanoylphorbol Acetate co-treated with Ionomycin] results in increased expression of ANP32E mRNA (PMID 25613284)
- [Tetradecanoylphorbol Acetate co-treated with Ionomycin] results in decreased expression of ANTXR2 mRNA (PMID 25613284)
- [Tetradecanoylphorbol Acetate co-treated with Ionomycin] affects the expression of ANXA1 mRNA (PMID 25613284)
- [Tetradecanoylphorbol Acetate co-treated with Ionomycin] results in decreased expression of ANXA11 mRNA (PMID 25613284)
- [Tetradecanoylphorbol Acetate co-treated with Ionomycin] results in decreased expression of ANXA2 mRNA (PMID 25613284)
- [Tetradecanoylphorbol Acetate co-treated with Ionomycin] results in decreased expression of ANXA3 mRNA (PMID 25613284)
- [Tetradecanoylphorbol Acetate co-treated with Ionomycin] results in decreased expression of ANXA4 mRNA (PMID 25613284)
- [Tetradecanoylphorbol Acetate co-treated with Ionomycin] results in increased expression of ANXA5 mRNA (PMID 25613284)
- [Tetradecanoylphorbol Acetate co-treated with Ionomycin] results in decreased expression of ANXA6 mRNA (PMID 25613284)
- [Tetradecanoylphorbol Acetate co-treated with Ionomycin] results in decreased expression of ANXA7 mRNA (PMID 25613284)
- [Tetradecanoylphorbol Acetate co-treated with Ionomycin] results in increased expression of ANXA8 mRNA (PMID 25613284)
- [Tetradecanoylphorbol Acetate co-treated with Ionomycin] results in decreased expression of AOAH mRNA (PMID 25613284)
- [Tetradecanoylphorbol Acetate co-treated with Ionomycin] results in decreased expression of AOX1 mRNA (PMID 25613284)
- [Tetradecanoylphorbol Acetate co-treated with Ionomycin] results in decreased expression of AP1G2 mRNA (PMID 25613284)
- [Tetradecanoylphorbol Acetate co-treated with Ionomycin] results in increased expression of AP1S2 mRNA (PMID 25613284)
- [Tetradecanoylphorbol Acetate co-treated with Ionomycin] results in decreased expression of AP3B1 mRNA (PMID 25613284)
- [Tetradecanoylphorbol Acetate co-treated with Ionomycin] results in decreased expression of AP4M1 mRNA (PMID 25613284)
- [Tetradecanoylphorbol Acetate co-treated with Ionomycin] results in decreased expression of AP5S1 mRNA (PMID 25613284)
- [Tetradecanoylphorbol Acetate co-treated with Ionomycin] results in decreased expression of APAF1 mRNA (PMID 25613284)
- [Tetradecanoylphorbol Acetate co-treated with Ionomycin] affects the expression of APBB1IP mRNA (PMID 25613284)
- [Tetradecanoylphorbol Acetate co-treated with Ionomycin] results in decreased expression of APBB3 mRNA (PMID 25613284)
- [Tetradecanoylphorbol Acetate co-treated with Ionomycin] results in increased expression of APC mRNA (PMID 25613284)
- [Tetradecanoylphorbol Acetate co-treated with Ionomycin] results in decreased expression of APCDD1 mRNA (PMID 25613284)
- [Tetradecanoylphorbol Acetate co-treated with Ionomycin] results in increased expression of APEX1 mRNA (PMID 25613284)
- [Tetradecanoylphorbol Acetate co-treated with Ionomycin] results in increased expression of APEX2 mRNA (PMID 25613284)
- [Tetradecanoylphorbol Acetate co-treated with Ionomycin] results in decreased expression of APH1A mRNA (PMID 25613284)
- [Tetradecanoylphorbol Acetate co-treated with Ionomycin] results in decreased expression of APH1B mRNA (PMID 25613284)
- [Tetradecanoylphorbol Acetate co-treated with Ionomycin] affects the expression of APIP mRNA (PMID 25613284)
- [Tetradecanoylphorbol Acetate co-treated with Ionomycin] results in decreased expression of APLF mRNA (PMID 25613284)
- [Tetradecanoylphorbol Acetate co-treated with Ionomycin] results in decreased expression of APLP2 mRNA (PMID 25613284)
- [Tetradecanoylphorbol Acetate co-treated with Ionomycin] results in increased expression of APMAP mRNA (PMID 25613284)
- [Tetradecanoylphorbol Acetate co-treated with Ionomycin] results in decreased expression of APOBEC1 mRNA (PMID 25613284)
- [Tetradecanoylphorbol Acetate co-treated with Ionomycin] results in increased expression of APOH mRNA (PMID 25613284)
- [Tetradecanoylphorbol Acetate co-treated with Ionomycin] results in decreased expression of APOM mRNA (PMID 25613284)
- [Tetradecanoylphorbol Acetate co-treated with Ionomycin] results in decreased expression of APPL2 mRNA (PMID 25613284)
- [Tetradecanoylphorbol Acetate co-treated with Ionomycin] results in increased expression of AQP3 mRNA (PMID 25613284)
- [Tetradecanoylphorbol Acetate co-treated with Ionomycin] results in decreased expression of AR mRNA (PMID 25613284)
- [Tetradecanoylphorbol Acetate co-treated with Ionomycin] results in decreased expression of ARAP2 mRNA (PMID 25613284)
- [Tetradecanoylphorbol Acetate co-treated with Ionomycin] results in decreased expression of ARAP3 mRNA (PMID 25613284)
- [Tetradecanoylphorbol Acetate co-treated with Ionomycin] results in decreased expression of ARB2A mRNA (PMID 25613284)
- [Tetradecanoylphorbol Acetate co-treated with Ionomycin] results in increased expression of AREG mRNA (PMID 25613284)
- [Tetradecanoylphorbol Acetate co-treated with Ionomycin] results in decreased expression of ARF3 mRNA (PMID 25613284)
- [Tetradecanoylphorbol Acetate co-treated with Ionomycin] results in increased expression of ARF6 mRNA (PMID 25613284)
- [Tetradecanoylphorbol Acetate co-treated with Ionomycin] results in decreased expression of ARFGEF2 mRNA (PMID 25613284)
- [Tetradecanoylphorbol Acetate co-treated with Ionomycin] results in increased expression of ARG1 mRNA (PMID 25613284)
- [Tetradecanoylphorbol Acetate co-treated with Ionomycin] results in increased expression of ARG2 mRNA (PMID 25613284)
- [Tetradecanoylphorbol Acetate co-treated with Ionomycin] results in increased expression of ARGLU1 mRNA (PMID 25613284)
- [Tetradecanoylphorbol Acetate co-treated with Ionomycin] results in decreased expression of ARHGAP10 mRNA (PMID 25613284)
- [Tetradecanoylphorbol Acetate co-treated with Ionomycin] affects the expression of ARHGAP11A mRNA (PMID 25613284)
